ETS domain-containing protein Elk-1 (ELK1, UniProt P19419)

Organism: Homo sapiens

Function
Transcription factor that binds to purine-rich DNA sequences. Forms a ternary complex with SRF and the ETS and SRF motifs of the serum response element (SRE) on the promoter region of immediate early genes such as FOS and IER2. Induces target gene transcription upon JNK-signaling pathway stimulation (By similarity).

Reactions it takes part in
ETS domain-containing protein Elk-1 => ETS domain-containing protein Elk-1 + Phosphate; catalysed by Mitogen-activated protein kinase 1
Mitogen-activated protein kinase 3 + ETS domain-containing protein Elk-1 => ETS domain-containing protein Elk-1
ETS domain-containing protein Elk-1 + Proto-oncogene c-Fos => Proto-oncogene c-Fos

Regulation
Mitogen-activated protein kinase 3 activates (+) ETS domain-containing protein Elk-1
Mitogen-activated protein kinase activates (+) ETS domain-containing protein Elk-1
ETS domain-containing protein Elk-1 activates (+) Lutropin subunit beta
ETS domain-containing protein Elk-1 activates (+) Glycoprotein hormones alpha chain
ETS domain-containing protein Elk-1 activates (+) Follitropin subunit beta
Mitogen-activated protein kinase 3 with Phosphate activates (+) ETS domain-containing protein Elk-1
Protein kinase C complex activates (+) ETS domain-containing protein Elk-1
Mitogen-activated protein kinase 14 with Magnesium activates (+) ETS domain-containing protein Elk-1